# Nelfinavir Action Pathway (SMP0125924, PW127496)

Organism: Homo sapiens
Category: Metabolite Pathway / Drug Action

## Summary
Nelfinavir is a viral protease inhibitor used in the treatment of HIV infection. It is used in combination with other antiviral drugs in the treatment of HIV in both adults and children. The HIV virus binds and penetrates the host cell. Viral RNA is transcribed into viral DNA via reverse transcriptase. Viral DNA enters the host nucleus and is integrated into the host DNA via integrase. The DNA is then transcribed, creating viral mRNA. Viral mRNA is translater into the gag-pol polyprotein. HIV protease is synthesized as part of the Gag-pol polyprotein, where Gag encodes for the capsid and matrix protein to form the outer protein shell, and Pol encodes for the reverse transcriptase and integrase protein to synthesize and incorporate its genome into host cells. HIV-1 protease cleaves the Gag-pol polyprotein into 66 molecular species, including HIV-1 protease, integrase, and reverse transcriptase. Nelfinavir competitively binds to the active site of HIV-1 protease. This inhibition prevents the HIV virion from fully maturing and becoming infective. Using the lipid bilayer of the host cell, a virus is formed and released. The inhibition of HIV-1 protease prevents the necessary molecular species from forming, therefore preventing maturation and activation of viral particles. This forms immature, non-infectious viral particles, therefore, Nelfinavir prevents the virus from reproducing.

## Compounds and other labels in the diagram
Inhibition; Magnesium; Nelfinavir; Protein; Reverse Transcriptase

## References
PMID 23754941, PMID 34861941, PMID 9397180, PMID 29123989, PMID 17139284, PMID 17016423, PMID 17854027, PMID 17459746, PMID 17638694, PMID 11396919, PMID 11752352, PMID 29126136